Organism: Homo sapiens

Steps (the source gives no order):

Step 1: TRAF6 binds MEKK1
Reaction: MAP3K1 + TRAF6 -> MEKK1:activated TRAF6
Takes place in: cytosol
Activated by: ECSIT
TRAF6 binding to MAPK kinase kinase 1 (MEKK1) is mediated by the adapter protein evolutionarily conserved signaling intermediate in Toll pathway or in short ECSIT (Kopp E et al 1999). Induced MEKK1 can activate both IKK alpha and IKK beta thus leading to induction of NF-kappa-B activation. MEKK1 was also shown to induce ERK1/2 and JNK activation [Yujiri T et al 1998].
Although TRAF6 interacts with several upstream mediators (IRAK1, IRAK2, TRIF), there is no data showing MEKK1 participating in the interaction with the TRAF6 activators. Therefore this reaction is simplified to include only TRAF6 and MEKK1.
Where:
  MEKK1:activated TRAF6 = complex of MAP3K1, TRAF6
PMID: 10465784, 9689078, 9008162, 9836645
Follows, from another pathway: Dissociation of hp-IRAK1:TRAF6 or IRAK2:TRAF6-oligomer from the activated TLR5 or 10:oligo-Myd88:p-IRAK4 complex; Dissociation of hp-IRAK1:TRAF6 from the activated TLR:oligo-Myd88:TIRAP:p-IRAK4 complex

Step 2: Dissociation of hp-IRAK1/or IRAK2:TRAF6-oligomer from the p-IRAK4 :oligo-Myd88:activated TLR7/8 or 9 complex
Reaction: TRAF6:hp-IRAK1/or p-IRAK2:p-IRAK4:oligo-MyD88:activated TLR7/8 or 9 -> p-S,2T-IRAK4:oligo-MyD88:activated TLR7/8 or 9 receptor + 4 hp-IRAK1/or p-IRAK2 :TRAF6
Takes place in: endosome membrane
Hyperphosphorylated IRAK1 and TRAF6 are thought to dissociate from the activated receptor. (Gottipati et al. 2007) but the IRAK1:TRAF6 complex may remain associated with the membrane (Dong et al. 2006).
Phosphorylated IRAK2, like its paralog IRAK1, possibly dissociates from the activated receptor as shown here, although mechanism of IRAK2 activation by IRAK4 followed by TRAF6 binding remains to be deciphered.
Where:
  TRAF6:hp-IRAK1/or p-IRAK2:p-IRAK4:oligo-MyD88:activated TLR7/8 or 9 = complex of hp-IRAK1 or p-IRAK2 bound to the pIRAK4:MyD88:activated TLR7/8 or 9 complex, 4 TRAF6
  hp-IRAK1 or p-IRAK2 bound to the pIRAK4:MyD88:activated TLR7/8 or 9 complex = complex of 4 hp-IRAK1/p-IRAK2, p-S,2T-IRAK4:oligo-MyD88:activated TLR7/8 or 9 receptor
  hp-IRAK1/p-IRAK2 = any of p-2S,S376,T,T209,T387-IRAK1, p-IRAK2
  p-2S,S376,T,T209,T387-IRAK1: with O-phospho-L-threonine at 387, O-phospho-L-serine at 376, O-phospho-L-threonine at 209, 2 x O-phospho-L-serine, O-phospho-L-threonine
  p-IRAK2: with phosphorylated residue
  p-S,2T-IRAK4:oligo-MyD88:activated TLR7/8 or 9 receptor = complex of 4 IRAK4(phosphorylated), oligo-MyD88:activated TLR7-9
  IRAK4(phosphorylated): with O-phospho-L-threonine at 342, O-phospho-L-threonine at 345, O-phospho-L-serine at 346
  oligo-MyD88:activated TLR7-9 = complex of MyD88 oligomer, Activated TLR7-9 homodimers
  MyD88 oligomer = complex of 6 MyD88
  Activated TLR7-9 homodimers = any of C-ter TLR7 dimer:TLR7, TLR8 ligands, C-ter TLR9 dimer:unmethylated CpG DNA, G analog:C-ter TLR7 dimer
  C-ter TLR7 dimer:TLR7, TLR8 ligands = complex of C-ter TLR7 dimer, TLR7, TLR8 ligands
  C-ter TLR7 dimer = complex of 2 C-ter TLR7
  TLR7, TLR8 ligands = any of GU-rich ssRNA, Imidazoquinoline compounds
  GU-rich ssRNA = any of SARS-CoV-1 GU-rich ssRNA, HIV1 GU-rich ssRNA, Influenza GU-rich ssRNA, SARS-CoV-2 GU-rich ssRNA
  Imidazoquinoline compounds = any of R-848, IMIQ
  R-848 = resiquimod
  IMIQ = imiquimod
  C-ter TLR9 dimer:unmethylated CpG DNA = complex of C-ter-TLR9 dimer, Unmethylated CpG DNA
  C-ter-TLR9 dimer = complex of 2 TLR9(?-1032)
  G analog:C-ter TLR7 dimer = complex of G analog, C-ter TLR7 dimer
  G analog = any of 2',3'-cyclic GMP, Gua-Rib, 8-OHdG, dG
  Gua-Rib = guanosine
  8-OHdG = 8-hydroxy-2'-deoxyguanosine
  dG = 2'-deoxyguanosine
  hp-IRAK1/or p-IRAK2 :TRAF6 = complex of TRAF6, hp-IRAK1/p-IRAK2
PMID: 16831874, 14625308, 17890055
Follows, from another pathway: TRAF6 binds to hp- IRAK1/or p-IRAK2:p-IRAK4:MyD88:activated TLR7/8 or 9
Leads on, in another pathway, to: IRAK2 induces TRAF6 oligomerization initiated from endosomal compartments

Genes (sub-pathways included) (101): AGER, ALPK1, APP, ATF1, ATF2, BTRC, CASP8, CD14, CHUK, CREB1, CUL1, DUSP3, DUSP4, DUSP6, DUSP7, ECSIT, ELK1, FBXW11, FOS, HMGB1, IKBIP, IKBKB, IKBKG, IRAK1, IRAK2, IRAK4, JUN, LRRC14, LY96, MAP2K1, MAP2K3, MAP2K4, MAP2K6, MAP2K7, MAP3K1, MAP3K7, MAP3K8, MAPK1, MAPK10, MAPK11, MAPK14, MAPK3, MAPK7, MAPK8, MAPK9, MAPKAPK2, MAPKAPK3, MEF2A, MEF2C, MYD88, N4BP1, NFKB1, NFKB2, NFKBIA, NFKBIB, NKIRAS1, NKIRAS2, NLRC5, NLRX1, NOD1, NOD2, PELI1, PELI2, PELI3, PPP2CA, PPP2CB, PPP2R1A, PPP2R1B, PPP2R5D, RELA, RIPK2, RPS27A, RPS6KA1, RPS6KA2, RPS6KA3, RPS6KA5, S100A12, S100B, SAA1, SKP1, TAB1, TAB2, TAB3, TICAM1, TICAM2, TIFA, TLR4, TLR7, TLR9, TNIP2, TP53, TRAF2, TRAF6, UBA52, UBB, UBC, UBE2N, UBE2V1, USP14, USP18, VRK3
Severe acute respiratory syndrome coronavirus 2 genes: N

Name of the pathway: TRAF6 mediated induction of NFkB and MAP kinases upon TLR7/8 or 9 activation
Reactome R-HSA-975138

Part of: MyD88 dependent cascade initiated on endosome
Sub-pathways:
- MAP kinase activation
- IRAK1 recruits IKK complex upon TLR7/8 or 9 stimulation
- TAK1-dependent IKK and NF-kappa-B activation
- IRAK2 mediated activation of TAK1 complex upon TLR7/8 or 9 stimulation

TRAF6 mediates NFkB activation via canonical phosphorylation of IKK complex by TAK1. TRAF6 and TAK1 also regulate MAPK cascades leading to the activation of AP-1.
PMID: 22511786, 18794297